Xylene degradation

ModelSEED model template for human. Each reaction is followed by the functional roles that bring it into a model.

NADH + O2 + H+ + p-Cymene <=> H2O + NAD + p-Cumic alcohol (rxn03578; conditional)
NAD + p-Cumic alcohol <=> NADH + H+ + Cuminaldehyde (rxn03547; gapfilling)
H2O + NAD + Cuminaldehyde <=> NADH + 2 H+ + p-Cumate (rxn03550; conditional)
NADH + O2 + H+ + p-Cumate <=> NAD + cis-2,3-Dihydroxy-2,3-dihydro-p-cumate (rxn03561; conditional)
NAD + cis-2,3-Dihydroxy-2,3-dihydro-p-cumate <=> NADH + H+ + 2,3-Dihydroxy-p-cumate (rxn03555; conditional)
O2 + 2,3-Dihydroxy-p-cumate <=> H+ + 2-Hydroxy-3-carboxy-6-oxo-7-methylocta-2,4-dienoate (rxn03562; gapfilling)
H+ + 2-Hydroxy-3-carboxy-6-oxo-7-methylocta-2,4-dienoate <=> CO2 + 2-Hydroxy-6-oxo-7-methylocta-2,4-dienoate (rxn03678; conditional)
H2O + 2-Hydroxy-6-oxo-7-methylocta-2,4-dienoate <=> H+ + Oxopent-4-enoate + Isobutyrate (rxn03665; conditional)
NADH + O2 + H+ + p-Xylene <=> H2O + NAD + 4-Tolylcarbinol (rxn03600; conditional)
NAD + 4-Tolylcarbinol <=> NADH + H+ + p-Tolualdehyde (rxn03594; conditional)
  requires: aryl-alcohol dehydrogenase (EC 1.1.1.90)
H2O + NADP + p-Tolualdehyde <=> NADPH + 2 H+ + Toluate (rxn03601; conditional)
NADH + O2 + H+ + Toluate <=> NAD + 4-Methylcyclohexa-3,5-diene-1,2-cis-diol-1-carboxylic acid (rxn03602; conditional)
NAD + 4-Methylcyclohexa-3,5-diene-1,2-cis-diol-1-carboxylic acid <=> NADH + CO2 + 4-Methylcatechol (rxn03604; conditional)
O2 + 4-Methylcatechol <=> H+ + 2-Hydroxy-5-methyl-cis,cis-muconic semialdehyde (rxn03607; conditional)
  requires: catechol 2,3-dioxygenase (EC 1.13.11.2)
H2O + NAD + 2-Hydroxy-5-methyl-cis,cis-muconic semialdehyde <=> NADH + 2 H+ + 2-Hydroxy-5-methyl-cis,cis-muconate (rxn03654; conditional)
  requires: aminomuconate-semialdehyde dehydrogenase (EC 1.2.1.32)
2-Hydroxy-5-methyl-cis,cis-muconate <=> 2-Oxo-5-methyl-cis-muconate (rxn03690; conditional)
H+ + 2-Oxo-5-methyl-cis-muconate <=> CO2 + 2-Hydroxy-cis-hex-2,4-dienoate (rxn03675; conditional)
H2O + 2-Hydroxy-cis-hex-2,4-dienoate <=> 4-Hydroxy-2-oxohexanoate (rxn04095; conditional)
Pyruvate + Propanal <=> 4-Hydroxy-2-oxohexanoate (rxn03610; conditional)
  requires: 4-hydroxy-2-oxovalerate aldolase (EC 4.1.3.39)
NADH + O2 + H+ + o-Xylene <=> H2O + NAD + 2-Methylbenzyl alcohol (rxn03742; conditional)
NAD + 2-Methylbenzyl alcohol <=> NADH + H+ + o-Tolualdehyde (rxn03650; conditional)
  requires: aryl-alcohol dehydrogenase (EC 1.1.1.90)
H2O + NADP + o-Tolualdehyde <=> NADPH + 2 H+ + o-Toluate (rxn03934; conditional)
NADH + O2 + H+ + o-Toluate <=> NAD + 1,2-Dihydroxy-6-methylcyclohexa-3,5-dienecarboxylate (rxn03728; conditional)
NAD + 1,2-Dihydroxy-6-methylcyclohexa-3,5-dienecarboxylate <=> NADH + CO2 + 3-Methylcatechol (rxn03625; conditional)
O2 + 3-Methylcatechol <=> H+ + 2-Hydroxy-6-oxo-hept-2,4-dienoate (rxn02861; conditional)
  requires: catechol 2,3-dioxygenase (EC 1.13.11.2)
Acetate + H+ + Oxopent-4-enoate <=> H2O + 2-Hydroxy-6-oxo-hept-2,4-dienoate (rxn03486; conditional)
NADH + O2 + H+ + m-Xylene <=> H2O + NAD + 3-methylbenzylalcohol (rxn03743; conditional)
NAD + 3-methylbenzylalcohol <=> NADH + H+ + m-Tolualdehyde (rxn03649; conditional)
  requires: aryl-alcohol dehydrogenase (EC 1.1.1.90)
H2O + NADP + m-Tolualdehyde <=> NADPH + 2 H+ + m-toluate (rxn03935; conditional)
NADH + O2 + H+ + m-toluate <=> NAD + 1,2-Dihydroxy-3-methylcyclohexa-3,5-dienecarboxylate (rxn03936; conditional)
NAD + 1,2-Dihydroxy-3-methylcyclohexa-3,5-dienecarboxylate <=> NADH + CO2 + 3-Methylcatechol (rxn03620; conditional)
NADPH + O2 + H+ + Toluate <=> NADP + 4-Methylcyclohexa-3,5-diene-1,2-cis-diol-1-carboxylic acid (rxn03603; conditional)
NADP + 4-Methylcyclohexa-3,5-diene-1,2-cis-diol-1-carboxylic acid <=> NADPH + CO2 + 4-Methylcatechol (rxn03605; conditional)
H2O + 2-Hydroxy-5-methyl-cis,cis-muconic semialdehyde <=> Formate + H+ + 2-Hydroxy-cis-hex-2,4-dienoate (rxn04096; conditional)